# tmrB

Organism: Bacillus subtilis 168
Source: DBTBS 4.1

Genes
Genes Synonyms Direction Genome position Function COG ID
tmrB
- 339156..339749

 

Operon evidence: Northern blotting; upstream and downstream gene are on the opposite strand
Reference: BSORF

Promoters

No Data

Terminator

Terminator sequence Absolute position Position from stop codon Free energy [kcal/mol] Downstream of
CAAAAGCCCGCTCCGAGAGCGGGCTTTCTTCAACTTATT
     >>>>>>>>   <<<<<<<<
339117..339135
21..39
-17.4
tmrB
